Pathway: acetyl-CoA biosynthesis
Organism: Helicobacter pylori (strain Shi470)

Class: Metabolic intermediate biosynthesis

Sub-pathway: acetyl-CoA from acetate
Step 1 of 2: Acetate kinase, gene ackA (HPSH_04760), UniProt B2UU54, EC 2.7.2.1
  acetate + ATP = acetyl phosphate + ADP [RHEA:11352]
  Cofactors: Mg(2+), Mn(2+)
  Location: Cytoplasm
  Function: Catalyzes the formation of acetyl phosphate from acetate and ATP. Can also catalyze the reverse reaction.
  Evidence for the pathway: by sequence model
